Increase, Mitochondrial dysfunction leads to Increase, Cell injury/death
Key event relationship 363, AOP-Wiki
Upstream event: Increase, Mitochondrial dysfunction
Downstream event: Increase, Cell injury/death

Life stages: All life stages
Sex: Unspecific

Part of:
- Binding of agonists to ionotropic glutamate receptors in adult brain causes excitotoxicity that mediates neuronal cell death, contributing to learning and memory impairment. (AOP 48)
- Endocytic lysosomal uptake leading to liver fibrosis (AOP 144)
- Endocytotic lysosomal uptake leads to intestinal barrier disruption (AOP 530)
- Increased 11β-Hydroxysteroid dehydrogenase type 1 activity leading to MASLD progression via insulin resistance-associated mitochondrial dysfunction (AOP 624)

Description:
ROS generation is known to activate different pathways leading to apoptosis, whereas depletion of energy production induces necrotic cell death.

Biological plausibility:
There is functional mechanistic understanding supporting this relationship between KE3 and KE4.
ROS are known to stimulate a number of events and pathways that lead to apoptosis, triggered by ROS-induced ER stress signalling pathway (Lu et al., 2014), caspase-dependent and -independent apoptosis (Zhou et al., 2015), mitogen-activated protein kinase (MAPK) signal transduction pathways (reviewed in Cuadrado and Nebreda, 2010, Harper and LoGrasso, 2001).
Depletion of cellular ATP is known to cause switching from apoptotic cell death triggered by a variety of stimuli to necrotic cell death (Leist et al., 1997) suggesting that the level of intracellular ATP determines whether the cell dies by apoptosis or necrosis (Nicotera et al., 1998). There is strong proof that apoptosis requires energy, as it is a highly regulated process involving a number of ATP-dependent steps such as caspase activation, enzymatic hydrolysis of macromolecules, chromatin condensation, bleb formation and apoptotic body formation (Richter et al., 1996).

Empirical evidence:
Include consideration of temporal concordance here
In the case of DomA, in vitro studies have shown that oxidative stress and oxidative stress-induced activation of the stress-activated protein kinase/c-jun-N-terminal kinase (SAPK/JNK) pathway is implicated in DomA-mediated apoptosis (Giordano et al., 2007; 2008; 2009; Lu et al., 2010). In vivo findings also show that ROS-mediated cognitive deficits are associated with apoptosis induced by activation of the JNK pathway (Lu et al., 2010; 2011).
- Mice injected intraperitoneally (i.p.) with DomA at a dose of 2 mg/kg once a day for 4 weeks have shown increase (6 fold) of the TUNEL positive cells in the hippocampus . In the same study they have found that indicators of mitochondria function are markedly decreased (1.5-2 fold) and ROS levels are elevated (3.2 fold) (Lu et al., 2012). DomA treatment also significantly decreases the levels of bcl-2, procaspase-3 and procaspase-12 and increases the activation of caspase-3 and caspase-12 in the mouse hippocampus (Lu et al., 2012). The same research group using similar dose but longer exposure (4 weeks), has shown increase of ROS (3 fold) and NOX (2 fold) and elevated (8 fold) mean value of TUNEL-positive cells in the hippocampal CA1 sections as well as increase in the activation of caspase-8 and caspase-3 (Wu et al., 2012). These two in vivo studies (Lu et al., 2012; Wu et al., 2012) suggest that both KEs are affected in response to the same dose of DomA and exposure paradigm and that the incidence of downstream KE (cell death) is higher than the incidence of upstream KE (mitochondrial dysfunction).
- The cell viability has been measured by the MTT reduction assay in mouse cerebellar granule neurons (CGNs) and showed that the IC50 values for DomA are 3.4 μM in Gclm (+/+) neurons and 0.39 μM in Gclm (-/-) neurons (Giordano et al., 2006). This reduction in cell viability has been demonstrated to be concentration dependent after studying a range of concentrations of DomA (0.01 and 10 µM). Giordano et al. 2007 have shown that 100 nM DomA induce apoptotic cell death in mouse CGNs. In a follow-up study, the same research group has performed a dose response evaluation and showed that even 50 nM DomA exposure for 1 h (after washout and additional 23 h incubation) can induce apoptosis in CGNs derived from Gclm (+/+) mice, whereas neurons from Gclm (−/−) mice that have very low levels of glutathione are more sensitive as 10 nM DomA induces a significant increase in apoptotic cell number (Giordano et al., 2009). The maximal apoptosis (5 fold compared to controls) in CGNs from both genotypes has been caused by 100 nM DomA. Interestingly, 1 and 10 µM DomA still cause significant apoptosis in both cell types but to a lesser extent compared to 100 nM DomA. ROS have been measured only at the dose of 100 nM DomA, 30 min after treatment and showed 2.5 fold increase compared to controls in CGNs from Gclm (+/+) mice (Giordano et al., 2009). Caspase 3 activity has also been measured after 12 h with prior 1 h exposure to 100 nM DomA and found to be increased (2.2 fold). In the same study, DomA (100 nM) caused a significant decrease (25%) of Bcl-2 protein levels after 6 h exposure. Again these in vitro studies (Giordano et al., 2007; 2009) suggest that both KEs are affected by the same dose of DomA and that the incidence of KE down (cell death) is higher than the incidence of KE up (mitochondrial dysfunction). Furthermore, KE up (mitochondrial dysfunction) happens earlier (30 min) than KE down (cell death) that takes place 12-24 h later.
- Mixed cortical cultures have been treated with 3, 5, 10, or 50 μM DomA for a variety of exposure durations (10 min, 30 min, 1 h, or 2 h), after which DomA is washed out and the culture medium is replaced with conditioned medium from unexposed sister cultures (Qiu et al., 2006). In all cases neuronal death has been measured 24 h following the beginning of exposure. The results show that DomA-induced neuronal death is determined by both concentration and duration of exposure. After a 10-min exposure, 50 μM DomA produces marked neuronal death of 47.4 %, whereas by 1 h of treatment, the same concentration produces near maximal neuronal death but longer exposures do not increase neuronal death further (Qiu et al., 2006). Regarding time dependence, this study shows that low concentrations of DomA produces more neuronal death if this is measured 22 h after the washout than if measured immediately after DomA treatment, while higher concentrations of DomA (20–100 μM) produces equivalent degrees of neuronal death when measured at these two time points (Qiu et al., 2006). Based on these findings, three EC50 exposure paradigms have been established, which represent weak/prolonged exposure (3 μM/24 h), moderate concentration and duration of exposure (10 μM/2 h), and strong/brief exposure (50 μM/10 min) (Qiu et al., 2006).
- The mean concentration of DomA in rat brain samples obtained at 30 min after intraperitoneal (i.p.) administration of 1 mg/kg DA is 7.2 ng/g (Tsunekawa et al., 2013). These animals have been examined and revealed after histopathological analysis neuronal shrinkage and cell death, including an increase in the percentage of TUNEL positive cells at 24 hours (8.3 %) and after 5 days (19.0 %) compared to the controls (1.7 %) (Tsunekawa et al., 2013). In the same study, indirectly it has been shown that ROS production is associated with these histopathological findings by using the radical scavenger edaravone (Tsunekawa et al., 2013).
- Brain slices from 8-day-old pups have been treated after 2 weeks with 10 μM DomA and assessed with propidium iodine (PI) stain to determine cellular damage (Erin and Billingsley, 2004). A time course has been carried out and viable cultures have been visualized 12, 24, 48 and 92 h after DomA treatment. Changes in PI uptake has been detected after 24 h post-treatment and at 4h the average fold-increase of PI uptake (DomA/control) was 14.5 and 34.5 in cortex and hippocampus, respectively (Erin and Billingsley, 2004). In the same study, incubation of brain slices with DomA induces degradation of α-spectrin to the 120-kDa product after 18 h of treatment but no change has been noted after 12 h incubation, whereas caspase 3 activity results have not been conclusive (Erin and Billingsley, 2004).
- Using observations of neuronal viability and morphology, exposure of cultured murine cortical neurones to DomA for 24 h have shown to induce concentration-dependent neuronal cell death and the EC50 determined to be 75 µM (Larm et al., 1997).
Stressor | Experimental Model | Tested concentrations | Exposure route | Exposure duration | Mitochondrial dysfunction (KE up) (measurements, quantitative if available) | Cell death (KE down) (measurements, quantitative if available) | References | Temporal Relationship | Dose-response relationship | Incidence | Comments
DomA | 16-month-old male ICR mice | 2 mg/kg | Intraperitoneally (i.p.) | Once a day for 4 weeks | Indicators of mitochondrial function were markedly decreased (1.5-2 fold) and ROS levels were elevated (3.2 fold). | The mean of TUNEL positive cells in the hippocampus was increased (6 fold). The levels of bcl-2, procaspase-3 and procaspase-12 were significantly decreased and the activation of caspase-3 and caspase-12 in the mouse hippocampus were increased. | Lu et al., 2012 | | Same dose | Incidence of downstream KE (cell death) is higher than the incidence of upstream KE (mitochondrial dysfunction) |
DomA | 16-month-old male ICR mice | 2 mg/kg | i.p. | Once a day for 4 weeks | ROS levels were increased (3 fold) and NOX (2 fold). | The mean value of TUNEL-positive cells in the hippocampal CA1 sections was elevated (8 fold) and the activation of caspase-8 and caspase-3 was increased. | Wu et al., 2012 | | Same dose | Incidence of downstream KE (cell death) is higher than the incidence of upstream KE (mitochondrial dysfunction) |
DomA | Mouse cerebellar granule neurons (CGNs) from Gclm (+/+) and Gclm (−/−) mice | 0.01 to 10 µM | | Time course (15 to 120 min) | DomA caused a significant time- and concentration-dependent increase in ROS production. The higher ROS production (2.5 fold increase) was recorded after 1 h of exposure. | IC50 values for DomA were 3.4 μM in Gclm (+/+) neurons and 0.39 μM in Gclm (-/-) neurons based on MTT assay after 24 h of exposure. | Giordano et al., 2006 | KE up (mitochondrial dysfunction) happens earlier than KE down (cell death) | Same doses | |
DomA | CGNs from Gclm (+/+) and Gclm (−/−) mice | 0.01 to 10 µM | | Time course (0 to 180 min) | DomA (0.1μM) caused a 3 fold increase in DHR fluorescence, which accumulates in mitochondria and fluoresces when oxidized by ROS or reactive nitrogen species. This occurred between 1 and 2 h and was higher in CGNs from Gclm (−/−) mice. | 0.1μM DomA was maximally effective in inducing apoptosis, while a concentration causing high toxicity (10μM) induced very limited apoptosis, 24 h after exposure. | Giordano et al., 2007 | KE up (mitochondrial dysfunction) happens earlier (1-2 h) than KE down (cell death) that occurs after 24 h | Same doses | |
DomA | CGNs from Gclm (+/+) and Gclm (−/−) mice | 0.01 to 10 µM | | For ROS: 30min, Apoptosis: 12-24 h. | ROS levels were measured only at the dose of 100 nM DomA 30 min after treatment in CGNs from Gclm (+/+) mice and showed 2.5 fold increase compared to controls . | A dose response study that showed that even 50 nM DomA exposure for 1 h (after washout and additional 23 h incubation) can induce apoptosis in CGNs from Gclm (+/+) mice, whereas neurons from Gclm (−/−) mice that have very low levels of glutathione were more sensitive as 10 nM DomA induced a significant increase in apoptotic cells number .The maximal apoptosis (5 fold compared to controls) in CGNs from both genotypes was caused by 100 nM DomA. 1 and 10 µM DA caused significant apoptosis in both cell types but to less extend compared to 100 nM DomA. Caspase 3 activity after 12 h with prior 1 h exposure to 100 nM DomA found to be increased (2.2 fold). DomA (100 nM) caused a significant decrease (25%) of Bcl-2 protein levels after 6 h from exposure. | Giordano et al., 2009 | KE up (mitochondrial dysfunction) happens earlier (30 min) than KE down (cell death) that take place 12-24 h later | Same dose | Incidence of downstream KE (cell death) is higher than the incidence of upstream KE (mitochondrial dysfunction) |
DomA | Mixed cortical cultures obtained from pregnant Holtzman rats on embryonic day (ED) 16–18 | 3, 5, 10, or 50 μM | | 10 min, 30 min, 1 h or 2 h, after which DomA was washed out and the culture medium replaced with conditioned medium from unexposed sister cultures . | | EC50 exposure paradigms have been established, which represent weak/prolonged exposure (3 μM/24 h), moderate concentration and duration exposure (10 μM/2 h), and strong/brief exposure (50 μM/10 min) . | Qiu et al., 2006 | | | |
DomA | Rat | 1 mg/kg DA | i.p. | | Indirectly it has been shown that ROS production is associated with these histopathological findings by using the radical scavenger edaravone . | Neuronal shrinkage and cell drop out as well as increase in the percentage of TUNEL positive cells at 24 hours (8.3 %) and 5 days (19.0 %) has been found compared with that of controls (1.7 %) . | Tsunekawa et al., 2013 | | | |
DomA | Rat rain slices from 8-day-old pups | 10 μM | | Time course (12, 24, 48 and 92 h) after DomA treatment. | | PI uptake (DomA/control) was 14.5 and 34.5 in cortex and hippocampus, respectively . Degradation of α-spectrin to the 120-kDa product after 18 h of DomA treatment was noted but no change was noted after 12 h incubation, whereas caspase 3 activity results were not conclusive. | Erin and Billingsley, 2004 | | | |
DomA | Cultured murine cortical neurones | | | | | DomA induces concentration-dependent neuronal cell death and the EC50 determined to be 75 µM . | Larm et al., 1997 | | | |
Gap of knowledge: there are no studies showing that GLF induces neuronal cell death through mitochondrial dysfunction.

Uncertainties and inconsistencies:
Rats have been administered with DA at the dose of 1.0 mg/kg for 15 days. The histochemical analysis of hippocampus from these animals has revealed no presence of apoptotic bodies and no Fluoro-Jade B positive cells (Schwarz et al., 2014).

Quantitative understanding:
Is it known how much change in the first event is needed to impact the second?
Are there known modulators of the response-response relationships?
Are there models or extrapolation approaches that help describe those relationships?
The experiments describing semi-quantitative effects for this KER is described in the table above.

Taxonomic applicability:
Neuronal necrosis has been noted in sea lions accidentally exposed to DomA (Silvagni et al., 2005) that correlated well with the histopathological findings previously reported in experimental studies (Tryphonas et al., 1990).

References:
Cuadrado A, Nebreda AR., Mechanisms and functions of p38 MAPK signalling. Biochem J., 2010, 429(3): 403–417.
Erin N, Billingsley ML., Domoic acid enhances Bcl-2-calcineurin-inositol-1,4,5-trisphosphate receptor interactions and delayed neuronal death in rat brain slices. Brain Res., 2004, 1014: 45-52.
Giordano G, White CC, McConnachie LA, Fernandez C, Kavanagh TJ, Costa LG., Neurotoxicity of domoic Acid in cerebellar granule neurons in a genetic model of glutathione deficiency. Mol Pharmacol., 2006, 70: 2116-2126.
Giordano G, White CC, Mohar I, Kavanagh TJ, Costa LG., Glutathione levels modulate domoic acid-induced apoptosis in mouse cerebellar granule cells. Toxicol Sci., 2007, 100: 433-444.
Giordano G, Klintworth HM, Kavanagh TJ, Costa LG., Apoptosis induced by domoic acid in mouse cerebellar granule neurons involves activation of p38 and JNK MAP kinases. Neurochem Int., 2008, 52: 1100-1105.
Giordano G, Li L, White CC, Farin FM, Wilkerson HW, Kavanagh TJ, Costa LG., Muscarinic receptors prevent oxidative stress-mediated apoptosis induced by domoic acid in mouse cerebellar granule cells. J Neurochem., 2009, 109: 525-538.
Harper SJ, LoGrasso P., Signalling for survival and death in neurones: the role of stress-activated kinases. JNK and p38. Cell Signal., 2001, 13(5): 299–310.
Larm JA, Beart PM, Cheung NS., Neurotoxin domoic acid produces cytotoxicity via kainate- and AMPA-sensitive receptors in cultured cortical neurones. Neurochem Int., 1997, 31: 677-682.
Leist M, Single B, Castoldi AF, Kuhnle S, Nicotera P., Intracellular adenosine triphosphate (ATP) concentration: a switch in the decision between apoptosis and necrosis. J Exp Med., 1997, 185: 1481−1486.
Lu J, Wu DM, Zheng YL, Hu B, Zhang ZF., Purple sweet potato color alleviates D-galactose-induced brain aging in old mice by promoting survival of neurons via PI3K pathway and inhibiting cytochrome C-mediated apoptosis. Brain Pathol., 2010, 20: 598-612.
Lu J, Wu DM, Zheng ZH, Zheng YL, Hu B, Zhang ZF., Troxerutin protects against high cholesterol-induced cognitive deficits in mice. Brain., 2011, 134: 783-797.
Lu J, Wu DM, Zheng YL, Hu B, Cheng W, Zhang ZF., Purple sweet potato color attenuates domoic acid-induced cognitive deficits by promoting estrogen receptor-α-mediated mitochondrial biogenesis signaling in mice. Free Radic Biol Med., 2012, 52(3): 646-59.
Lu TH, Su CC, Tang FC, Chen CH, Yen CC, Fang KM, Lee KL, Hung DZ, Chen YW., Chloroacetic acid triggers apoptosis in neuronal cells via a reactive oxygen species-induced endoplasmic reticulum stress signaling pathway. Chem Biol Interact., 2014, 225: 1-12.
Nicotera P, Leist M, Ferrando-May E., Intracellular ATP, a switch in the decision between apoptosis and necrosis. Toxicol Lett., 1998, 102-103: 139-142.
Qiu S, Pak CW, Currás-Collazo MC., Sequential involvement of distinct glutamate receptors in domoic acid-induced neurotoxicity in rat mixed cortical cultures: effect of multiple dose/duration paradigms, chronological age, and repeated exposure. Toxicol Sci., 2006, 89: 243-256.
Richter C, Schweizer M, Cossarizza A, Franceschi C. Control of apoptosis by the cellular ATP level. FEBS Lett., 1996, 378: 107-110.
Schwarz M, Jandová K, Struk I, Marešová D, Pokorný J, Riljak V. Low dose domoic acid influences spontaneous behavior in adult rats. Physiol Res., 2014, 63: 369-76.
Silvagni PA, Lowenstine LJ, Spraker T, Lipscomb TP, Gulland FMD., Pathology of Domoic Acid Toxicity in California Sea Lions (Zalophus californianus). Vet Path., 2005, 42: 184-191.
Tryphonas L, Truelove J, Iverson F, Todd EC, Nera EA. Neuropathology of experimental domoic acid poisoning in non-human primates and rats. Can Dis Wkly Rep. 1990 Sep;16 Suppl 1E:75-81.
Tsunekawa K, Kondo F, Okada T, Feng GG, Huang L, Ishikawa N, Okada S., Enhanced expression of WD repeat-containing protein 35 (WDR35) stimulated by domoic acid in rat hippocampus: involvement of reactive oxygen species generation and p38 mitogen-activated protein kinase activation. BMC Neurosci., 2013, 14: 4-16.
Wu DM, Lu J, Zheng YL, Zhang YQ, Hu B, Cheng W, Zhang ZF, Li MQ., Small interfering RNA-mediated knockdown of protein kinase C zeta attenuates domoic acid-induced cognitive deficits in mice. Toxicol Sci., 2012, 128: 209-222.
Zhou Q, Liu C, Liu W, Zhang H, Zhang R, Liu J, Zhang J, Xu C, Liu L, Huang S, Chen L., Rotenone induction of hydrogen peroxide inhibits mTOR-mediated S6K1 and 4E-BP1/eIF4E pathways, leading to neuronal apoptosis. Toxicol Sci., 2015, 143: 81-96.